SEC63: innate immunity interactions
Curated in InnateDB. Organism: Homo sapiens.

Complex of 6 interactors (physical association). anti tag coimmunoprecipitation, epithelial cell, embryonic kidney cell line, PMID 21903422